Kirenidipine hydrochloride (JAN)
KEGG drug D09789

## Properties
* Formula: C28H38N4O6. 2HCl
* Exact mass: 598.2325
* Mol weight: 599.54

## Efficacy
* Antihypertensive, Calcium channel blocker

## Targets
* CACNA1-L

## Pathways of the targets
* Calcium signaling pathway (hsa04020)
* Cardiac muscle contraction (hsa04260)
* Adrenergic signaling in cardiomyocytes (hsa04261)
* Vascular smooth muscle contraction (hsa04270)

## Class
* Cardiovascular agent
* DG01575  Calcium channel blocker
* DG01496  Calcium channel L type blocker
* DG03231  Antihypertensive
* DG01928  Dihydropyridine calcium channel blocker

## Classification
* Drug groups > Cardiovascular agent > DG01575  Calcium channel blocker > DG01496  Calcium channel L type blocker
* Drug groups > Cardiovascular agent > DG03231  Antihypertensive > DG01928  Dihydropyridine calcium channel blocker
* Target-based classification of drugs > Ion channels > Voltage-gated ion channels > Calcium channels > CACNA1-L

## Comment
* Dihydropiridine calcium channel blocker

## Cross-references
* CAS: 117241-46-0
* PubChem: 124490529
* LigandBox: D09789
